# PAH
Type: protein
Organism: Homo sapiens
Identifier: P00439
Protein name: Phenylalanine-4-hydroxylase

Curated causal relations that act on it:
1. UVB radiation (stimulus) up-regulates PAH (indirect).
  Evidence (PMID 9204951; Homo sapiens): UVB light induces GTP-CH.-1 to increase the de novo synthesis of 6-BH4 in association with a concomitant increase in PAH activities, thus providing more L-tyrosine.